Increase, Ovarian follicle breakdown (F3) leads to Decrease, Oogenesis (F3)
Key event relationship 2118, AOP-Wiki
Upstream event: Increase, Ovarian follicle breakdown (F3)
Downstream event: Decrease, Oogenesis (F3)

Part of:
- DNA methyltransferase inhibition leading to transgenerational effects (2) (AOP 341)